PHOSPHO-ARCB-HIS (cpd29485) in ModelSEED biochemistry

Formed in:
- ATP + ARCB-MONOMER <=> ADP + PHOSPHO-ARCB-HIS (rxn27712)
Consumed in:
- ARCA-MONOMER + PHOSPHO-ARCB-HIS <=> ARCB-MONOMER + PHOSPHO-ARCA (rxn27711)
- PHOSPHO-ARCB-HIS <=> PHOSPHO-ARCB-ASP (rxn27714)